Pathway figure: Reprogrammed lipid metabolism protects inner nuclear membrane against unsaturated fat
Paper: Reprogrammed lipid metabolism protects inner nuclear membrane against unsaturated fat. Anete Romanauska, et al. Dev Cell. 2021 Sep 27;56(18):2562-2578.e3. PMC8480995, F7
Candidate Homo sapiens genes, from OCR of the figure and alias matching: CDS1

Caption: Reprogramming LD biogenesis from the INM to the ONMModel describes how two distinct transcriptional circuits, together with seipin and PA distribution across the NE, collectively regulate the balance of nLD/cLD production in response to UFAs and nutrients. Inhibition of Ino2/4 by Opi1 stimulates both cLD and nLD formation and correlates with high PA levels at the INM and ONM/ER. This pathway globally determines whether cells invest into lipid storage or membrane proliferation. In contrast, the Mga2-Ole1 circuit preferentially induces cLDs, while nLD biogenesis is inhibited, possibly through low PA levels and decreased seipin activity at the INM (transparent icon). The reprogramming of LD biogenesis from the INM to the ONM may protect the nucleus from UFA-induced lipotoxicity.
